Aclacinomycin A (cpd19901) in ModelSEED biochemistry

formula C42H54NO15, charge 1, mass 811.0; SMILES CC[C@@]1(O)C[C@H](O[C@H]2C[C@H]([NH+](C)C)[C@H](O[C@H]3C[C@H](O)[C@H](O[C@H]4CCC(=O)[C@H](C)O4)[C@H](C)O3)[C@H](C)O2)c2c(cc3c(c2O)C(=O)c2c(O)cccc2C3=O)[C@H]1C(=O)OC; InChIKey USZYSDMBJDPRIF-SVEJIMAYSA-O

Synonyms: (1R,2R,4S)-2-ethyl-2,7-dihydroxy-1-(methoxycarbonyl)-6,11-dioxo-4-{[2,3,6-trideoxy-4-O-{2,6-dideoxy-4-O-[(2R,6S)-6-methyl-5-oxotetrahydro-2H-pyran-2-yl]-alpha-L-lyxo-hexopyranosyl}-3-(dimethylammonio)-alpha-L-lyxo-hexopyranosyl]oxy}-1,2,3,4,6,11-hexahydrotetracen-5-olate; aclarubicin

KEGG C18638, G09914; MetaCyc CPD-12960; ChEBI 77980

Formed in:
- O2 + Aclacinomycin N => H2O2 + Aclacinomycin A (rxn16175, EC 1.1.3.-, 1.1.3.45)
- H2O [inside] + ATP [inside] + Aclacinomycin A [inside] => ADP [inside] + Phosphate [inside] + H+ [inside] + Aclacinomycin A [outside] (rxn18729, EC 3.6.3.44)
Consumed in:
- O2 + Aclacinomycin A => H2O2 + Aclacinomycin Y (rxn16176, EC 1.3.3.-, 1.3.3.14)
- H2O + Aclacinomycin A <=> H+ + Methanol + 15-demethoxy-aclacinomycin A (rxn47767)